GABBR1: pathway-derived functional interactions
Reactome functional interaction network. Organism: Homo sapiens.

- GABBR1 acts on [catalysis, same complex, shared input] GNB1, GNG2, KCNJ10, KCNJ12, KCNJ15, KCNJ16, KCNJ2, KCNJ3, KCNJ4, KCNJ5, KCNJ6, KCNJ9.
- GABBR1 acts on and is acted on by [catalysis, same complex, shared input] GABBR2.
- GABBR1 is functionally linked, without direction, to [same complex, shared input] GNAI1, GNAI2, GNAI3, GNAT3.
- GABBR1 is inhibited by (-) [inhibition] GPSM1, GPSM3.